(+)-Plicamine
KEGG compound C12254

## Properties
- Formula: C26H26N2O6
- Exact mass: 462.1791
- Mol weight: 462.49

## Cross-references
- PubChem: 14399
- KNApSAcK: C00026817
- NIKKAJI: J1.108.864C
